# Peripheral leukocytes
Organism: Homo sapiens
Source: UniProt tissue, tissue

Members (29):
1. ABCA7, APBB1IP, AQP9, ASH2L, ATP2A3, CD84, CHST15, COL21A1, CORO7, CTSF, DMTF1, DTL, EMILIN2, FGFBP2, GLCCI1, GLIPR2, GPR84, GPRC5A, LILRA5, LPP, MED25, NFATC1, PKD2, PRSS33, RBPMS, RGS18, SLC27A4, SLC7A5, XCL1